HGF Signaling in Keratinocytes (SBML model, repository sybila/biodivine-boolean-models) (part 1 of 2)

Publication: PMID 22962472

Compartments: extracellular; cytosol

Species
- HGF: symbol S_3; in extracellular; fixed
- EGF: symbol S_12; in extracellular; fixed
- DUSP1: symbol S_13; in extracellular; fixed
- PAI-1: symbol S_61; in extracellular; fixed
- AKAP12: symbol S_64; in extracellular; fixed
- PTEN: symbol S_66; in extracellular; fixed
- STAT3: symbol S_1; in cytosol; initial 0; levels 0-1. signal transducer and activator of transcription 3 (acute-phase response factor) (STAT3) UniProt Accession ID: P40763 Gene Name: STAT3 Gene ID: 6774 signal tra
- cJUN: symbol S_2; in cytosol; initial 0; levels 0-1. v-jun sarcoma virus 17 oncogene homolog UniProt ID: P05412 Gene Name: JUN Gene ID: 3725
- PAK2: symbol S_4; in cytosol; initial 0; levels 0-1. p21 protein (Cdc42/Rac)-activated kinase 2 [Homo sapiens(human)]
- EGFR: symbol S_5; in cytosol; initial 0; levels 0-1. EGFR_PM is ON when EGF AND (PKC is OFF), unless ({EGF AND Cbl} are ON} AND PKC is OFF). Independently of that, EGFR_PM can also be ON if (PKC AND Ca) are ON AND (alpha-q_R OR alpha-i_R OR alpha-12_13_R) are ON. PTP1b is a negative regulator, but because it is more involved in the recycling endosome (not included in our network), it will fall out of logic {[30], [3], Bourdeau}. ==[[EGFR_PM]]== =
- Mkk6: symbol S_6; in cytosol; initial 0; levels 0-1. Mitogen-activated protein kinase kinase 6 UniProt ID: P52564
- CREB: symbol S_7; in cytosol; initial 0; levels 0-1. cAMP responsive element binding protein 1 Cyclic AMP-responsive element-binding protein 1 UniProt ID: P16220 Gene Name: CREB1
- CDKN1A: symbol S_8; in cytosol; initial 0; levels 0-1. Cyclin-dependent kinase inhibitor 1A (p21, Cip1) [Homo sapiens (human)]
- Elk1: symbol S_9; in cytosol; initial 0; levels 0-1. ETS domain-containing protein Elk1 Uniprot ID: P19419 Gene Name: ELK1 Gene ID: 2002
- CDK2: symbol S_10; in cytosol; initial 0; levels 0-1. Cyclin-dependent kinase 2 [Homo sapiens(human)]
- Fak: symbol S_11; in cytosol; initial 0; levels 0-1. Protein tyrosine kinase 2 [Homo sapiens (human)]
- Ras: symbol S_14; in cytosol; initial 0; levels 0-1
- CellMigration: symbol S_15; in cytosol; initial 0; levels 0-1. Represents a cell migration event [1].
- Mkk3: symbol S_16; in cytosol; initial 0; levels 0-1. Mitogen-activated protein kinase kinase 3 [Homo sapiens(human)]
- IP3: symbol S_17; in cytosol; initial 0; levels 0-1. There are three forms of IP3: Inositol-trisphosphate 3-kinase A, UniProt ID: P23677 (activated by calmodulin [3]). Inositol-trisphosphate 3-kinase B,
- Mkk4: symbol S_18; in cytosol; initial 0; levels 0-1. Dual specificity mitogen-activated protein kinase kinase 4 UniProt ID: P45985
- ECM: symbol S_19; in cytosol; initial 0; levels 0-1. Extracellular matrix protein 1 [Homo sapiens (human)]
- Mekk7: symbol S_20; in cytosol; initial 0; levels 0-1. Mitogen-activated protein kinase kinase kinase 7 [ Homo sapiens (human) ] UniProt ID:&
- cMYC: symbol S_21; in cytosol; initial 0; levels 0-1. v-myc myelocytomatosis viral oncogene homolog UniProt ID: P01106
- AP1: symbol S_22; in cytosol; initial 0; levels 0-1. Sub unit of homo- or heterodimer protein: Ap1 UniProt ID: P05412
- EGR1: symbol S_23; in cytosol; initial 0; levels 0-1. Early growth response 1 [Homo sapiens (human)]
- Ca: symbol S_24; in cytosol; initial 0; levels 0-1. Calcium Ion PubChem ID:
- CyclinD: symbol S_25; in cytosol; initial 0; levels 0-1. Cyclin D1 [Homo sapiens
- PKC: symbol S_26; in cytosol; initial 0; levels 0-1. The protein kinase c family consists of 15 isozymes in humans [49]. Protein Kinase C alpha Uniprot ID: P17252 Gene Name: PRKCA Gene ID:5578
- JNK: symbol S_27; in cytosol; initial 0; levels 0-1. Depending on the model, this node may represent JNK1, JNK2, or JNK3. JNK1 Uniprot ID: P45984 JNK2 Uniprot ID: P45983 JNK3 Uniprot ID: P53779 In the case of EGFR ErbB Signaling models, this node represents JNK1 [1].
- CTGF: symbol S_28; in cytosol; initial 0; levels 0-1. Connective tissue growth factor [Homo sapiens(human)]
- Plasmin: symbol S_29; in cytosol; initial 0; levels 0-1. Plasminogen [Homo sapiens(human)]
- p38: symbol S_30; in cytosol; initial 0; levels 0-1. Mitogen-activated protein kinase 14 UniProt ID: Q16539
- SOS: symbol S_31; in cytosol; initial 0; levels 0-1. Son of sevenless homolog 1 (Drosophila) [Homo sapiens (human)] Uniprot ID: Q07889
- Proliferation: symbol S_32; in cytosol; initial 0; levels 0-1. Indication of cellular proliferation activities.
- HBEGF: symbol S_33; in cytosol; initial 0; levels 0-1. Heparin-binding EGF-like growth factor UniProt ID: Q99075 Gene Name: HBEGF NCBI Gene ID: 1839
- ATF2: symbol S_34; in cytosol; initial 0; levels 0-1. Activating transcription factor 2 [Homo sapiens(human)]
- ETS: symbol S_35; in cytosol; initial 0; levels 0-1. v-ets avian erythroblastosis virus E26 oncogene homolog 1 [
- Mekk4: symbol S_36; in cytosol; initial 0; levels 0-1. Mitogen-activated protein kinase kinase kinase 4 Uniprot ID: Q9Y6R4 Gene Name: MAP3K4
- Akt: symbol S_37; in cytosol; initial 0; levels 0-1. v-akt murine thymoma viral oncogene homolog 1 [Homo sap
- DOCK180: symbol S_38; in cytosol; initial 0; levels 0-1. Dedicator of cytokinesis 1 [Homo sapiens(human)] U
- Grb2: symbol S_39; in cytosol; initial 0; levels 0-1. Growth factor receptor-bound protein 2 Uniprot Accession ID: Q60631
- CCL20: symbol S_40; in cytosol; initial 0; levels 0-1. Chemokine (C-C motif) ligand 20 [Homo sapiens (human)]
- Mek: symbol S_41; in cytosol; initial 0; levels 0-1. mitogen-activated protein kinase kinase 1 MAP2K5: UniProt Accession ID: Q13163 MAP2K6: UniProt Accession ID: P52564 MAP2K3: UniProt Accession ID: P467
- PAK3: symbol S_42; in cytosol; initial 0; levels 0-1. p21 protein (Cdc42/Rac)-activated kinase 3 [Homo sapiens(human)]
- Integrins: symbol S_43; in cytosol; initial 0; levels 0-1. Integrin, alpha 5(fibronectin re